A lipid-related gene of Rattus norvegicus (LIPID MAPS Proteome Database).

Summary: human homolog binds clathrin and the clathrin adaptor AP2; may play a role in clathrin-mediated endocytosis [RGD, Feb 2006]
Similarity: Contains ENTH (epsin N-terminal homology) domain
KEGG pathways: Huntington's disease
GO function: clathrin binding (IDA); phosphatidylinositol binding (IEA)
GO process: activation of cysteine-type endopeptidase activity involved in apoptotic process (IEA); apoptotic signaling pathway (IEA); clathrin coat assembly (IDA); endocytosis (TAS); positive regulation of receptor-mediated endocytosis (IEA)
GO component: clathrin coat (TAS); clathrin-coated vesicle (IEA); Golgi apparatus (IEA); integral component of membrane (TAS)
Domains: AP180 N-terminal homology (ANTH) domain; ENTH_VHS; Epsin-like_N; ILWEQ_dom

The entry described above is Hip1, huntingtin interacting protein 1 (Rattus norvegicus).